Candidate Homo sapiens genes, from OCR of the figure and alias matching: CD28, OGT, OGA
Candidate Mus musculus genes, from OCR of the figure and alias matching: Cd28, Ogt, Oga

Caption: T cell activation induces cell surface expression of GLUT1 and amino acid transporters, facilitating uptake of glucose and glutamine. This enhanced nutrient state provides substrates that directly feed into the hexosamine biosynthetic pathway (HBP), driving increased UDP-GlcNAc synthesis and protein O-GlcNAcylation by O-GlcNAc transferase (OGT).
Paper: O-GlcNAc: a novel regulator of immunometabolism. Miranda Machacek, et al. J Bioenerg Biomembr. 2018 Jun;50(3):223-229. PMC6408937, F1
Pathway figure: T cell activation induces cell surface expression of GLUT1 and amino acid transporters, facilitating uptake of glucose and glutamine
